Pathway figure: Epithelial and Epidermal barrier dysfunction: Various molecules involved in the signaling pathways shown in figure are maintaining the epithelial and epidermal barrier
Paper: Genetics on early onset inflammatory bowel disease: An update. Johnson Nameirakpam, et al. Genes Dis. 2020 Mar;7(1):93-106. PMC7063406, F2
Possible Homo sapiens genes, matched automatically to the figure's text: EGFR, GUCY2C, MYD88, TTC7A, CAT, CCND1, TNF, IL16, IL6

Caption: Epithelial and Epidermal barrier dysfunction: Various molecules involved in the signaling pathways shown in figure are maintaining the epithelial and epidermal barrier. Defects in the molecules indicated through red circles has a potential to disrupt these pathways and cause dysfunction. a. Signaling through GUCY2C activates PTEN which inhibits AKT and thereby, inhibits tight Junction expression. It also promotes proliferation, mitochondrial biogenesis, and helps in continuation of cell cycle. b. Toll-Like Receptors, on receiving signals, activate NEMO through Reactive Oxygen Species (ROS). NEMO along with IKK-alpha and IKK-beta activates Inhibitory kappa B (IκB) and initiates its ubiqutination to release NFκB. c. TTC7A helps in protein trafficking. Here, it takes PI4K from trans-golgi network near cell membrane so that PI4K can activate PI and helps in accumulation of PI-4P, which is further involved in maintaining cell polarity and cell survival. d. ADAM-17 cleaves the membrane bound EGFR/TGFR ligands. This helps in receptor-ligand binding and initiation of signaling of EGFR/TGFR mediated pathway. e. COL7A1 helps hemi-desmosomes to keep the cell bound to the basement membrane. f. Kindler 1 protein increases the integrin and integrin-ligand binding.
